PUFKY_20MIN_AUXIN_TREND207_UP
Arabidopsis thaliana, PlantGSEA

Upregulated genes by 20min_Fold Change in auxin_trend207 (Table S2 PubmedID:14648238)

To increase our understanding of the mode of action of auxin, we analyzed auxin-induced changes in the Arabidopsis transcriptome with microarrays representing 20,426 Arabidopsis genes. Treatment of etiolated seedlings with low concentrations of the auxin, indole-3-acetic acid (IAA), decreased the expression levels of 23 genes, whereas it increased the expression levels of 47 genes within 20 min. After 40 min, the directional trend in genomic change was predominantly an increase in gene expression. Among the most rapidly induced changes are those in genes encoding transcription factors. Promoter regions of transiently induced genes contained DNA motifs that bind auxin response (ARFat) and silence element binding factors whereas genes induced by IAA during the entire experimental period contained MYC and ARFat DNA motifs at higher frequencies. Six structurally diverse auxins were analyzed to determine genes that are unique to a specific auxin, as well as a common set of genes that are rapidly regulated by all tested auxins, thus enabling the identification of shared DNA motifs. In addition to ARFat, analysis of promoter regions of genes induced by all six auxins revealed the presence of an abscisic-acid-responsive DC3 promoter-binding factor and low temperature responsive elements suggesting a possible role for abscisic acid in modulating auxin-induced responses

Authors: Liming Lai and Xijin Ge
Collection: Literature

Genes (114):
AT2G32580 AT3G50800 AT5G54560 SPPL5 HIS1-3 ZFP2 AT4G34760 ERD14 ZAT11 AT2G38160 AT5G44260 AUF1 AT5G61260 GolS3 SAUR68 AT3G55310 MAKR6 AT5G04120 GA20OX1 MAKR4 AT2G34990 UCN AT1G68360 AT4G13790 AT4G27190
HAT1 GH3.4 GPAT5 CBF1 AT4G29770 EDA40 AT5G02760 AT1G62480 AT2G32870 AT1G03820 AT3G19850 AT4G09890 PCR11 GH3.3 SYD LBD18 BRU6 AGL83 BEE1 AT1G63550 AT4G33800 AT1G10650 AT1G05740 ACS8 CYP81F4
AT1G29500 AT2G23060 AT1G23300 AT3G20150 AT4G38860 WAG2 UCNL UMAMIT9 ACR7 SAUR15 AT1G21510 AT1G29460 HAT2 GA2OX8 AT1G29450 AT2G25150 AT5G37030 IAA6 AT3G51410 ALB3 CBF4 BGAL11 AT3G48760 HDK AT5G44580
AT2G28490 AT1G08440 CYP702A3 AT5G62210 AT4G21240 WRKY62 PRE1 DFL1 SAUR29 AT1G34570 PBP1 AT1G29430 PCAP1 NCED5 AT3G45420 AT5G58340 AT1G29630 HSP17.6A WRKY42 MAP65-1 AT1G63580 PELPK1 SHY2 IAA2 MES13
IMPA-7 AT1G14500 LBD16 LBD29 AT1G09310 PID GH3.1 WES1 IAA1 GolS2 AT1G33100 SAUR63 AT5G39370 AT5G66580
